# References for The Acyltransferase-3/Putative Acetyl-CoA Transporter (ATAT) Family (TC 9.B.97)

Bianco, M.I., M. Jacobs, S.R. Salinas, A.G. Salvay, M.V. Ielmini, and L. Ielpi. (2014). Biophysical characterization of the outer membrane polysaccharide export protein and the polysaccharide co-polymerase protein from Xanthomonas campestris. Protein Expr Purif 101: 42-53.
Brejning, J., S. Nørgaard, L. Schøler, T.H. Morthorst, H. Jakobsen, G.J. Lithgow, L.T. Jensen, and A. Olsen. (2014). Loss of NDG-4 extends lifespan and stress resistance in Caenorhabditis elegans. Aging Cell 13: 156-164.
Cogez, V., E. Gak, A. Puskas, S. Kaplan, and J.P. Bohin. (2002). The opgGIH and opgC genes of Rhodobacter sphaeroides form an operon that controls backbone synthesis and succinylation of osmoregulated periplasmic glucans. Eur J Biochem 269: 2473-2484.
Hennig, S., S. Nyunt Wai, and W. Ziebuhr. (2007). Spontaneous switch to PIA-independent biofilm formation in an ica-positive Staphylococcus epidermidis isolate. Int. J. Med. Microbiol. 297: 117-122.
Lacroix, J.M., E. Lanfroy, V. Cogez, Y. Lequette, A. Bohin, and J.P. Bohin. (1999). The mdoC gene of Escherichia coli encodes a membrane protein that is required for succinylation of osmoregulated periplasmic glucans. J. Bacteriol. 181: 3626-3631.
Moynihan, P.J. and A.J. Clarke. (2010). O-acetylation of peptidoglycan in gram-negative bacteria: identification and characterization of peptidoglycan O-acetyltransferase in Neisseria gonorrhoeae. J. Biol. Chem. 285: 13264-13273.
Perry, L.L., P. SanMiguel, U. Minocha, A.I. Terekhov, M.L. Shroyer, L.A. Farris, N. Bright, B.L. Reuhs, and B.M. Applegate. (2009). Sequence analysis of Escherichia coli O157:H7 bacteriophage PhiV10 and identification of a phage-encoded immunity protein that modifies the O157 antigen. FEMS Microbiol. Lett. 292: 182-186.